Pathway: glycerophospholipid metabolism
Organism: Rhizobium meliloti (strain 1021) (Ensifer meliloti) (Sinorhizobium meliloti)

Class: Membrane lipid metabolism

Member: Glycerol-3-phosphate dehydrogenase [NAD(P)+], gene gpsA (R03077), UniProt Q9R9L6, EC 1.1.1.94
  dihydroxyacetone phosphate + NADH + H(+) => sn-glycerol 3-phosphate + NAD(+) [RHEA:11092]
  dihydroxyacetone phosphate + NADPH + H(+) => sn-glycerol 3-phosphate + NADP(+) [RHEA:11096]
  Location: Cytoplasm
  Function: Catalyzes the reduction of the glycolytic intermediate dihydroxyacetone phosphate (DHAP) to sn-glycerol 3-phosphate (G3P), the key precursor for phospholipid synthesis.
  Evidence for the pathway: by sequence model
